Complement component C7 (C7, UniProt P10643)

Organism: Homo sapiens

Reactions it takes part in:
[C2a,C3b,C4b,C5b convertase:Complement component C6] + Complement component C7 => C5,C6,C7 convertase + C2a,C3b,C4b Convertase

Regulation:
Complement component C7 activates (+) Complement C5b
[Properdin:Complement C5b:Complement factor B-b:Complement C3b:Complement component C6] activates (+) [Complement C5b:Complement component C6:Complement component C7]
Complement component C7 activates (+) [Complement C5b:Complement component C6:Complement component C7]
[Complement C5b:Complement component C6:Complement component C7] activates (+) [Complement C5b:Complement component C6:Complement component C7:Complement component C8 ]
Complement component C8  activates (+) [Complement C5b:Complement component C6:Complement component C7:Complement component C8 ]
[Complement C5b:Complement component C6:Complement component C7:Complement component C8 ] activates (+) [Complement C5b:Complement component C6:Complement component C7:Complement component C8 :Complement component C9]
Complement component C9 activates (+) [Complement C5b:Complement component C6:Complement component C7:Complement component C8 :Complement component C9]

Function:
Constituent of the membrane attack complex (MAC) that plays a key role in the innate and adaptive immune response by forming pores in the plasma membrane of target cells. C7 serves as a membrane anchor.